Kinase: Egfr (epidermal growth factor receptor)
Organism: Rattus norvegicus
Source: PhosphoSitePlus kinase-substrate dataset
Notation: residue and position, then seven residues on each side, with modifiable residues in lower case

Substrates (6):
- Calm3 (calmodulin 3): Y100 FDkDGNGyIsAAELR in EF-hand_7 (in vitro, human kinase); Y139 DGDGQVNyEEFVQMM in EF-hand_7 (in vitro, human kinase)
- Crk (CRK proto-oncogene, adaptor protein): Y221 GGPEPGPyAQPsVNt (in vitro, human kinase)
- Egfr (epidermal growth factor receptor): Y1196 PTAENAEyLRVAPPS (in vivo)
- Plcg1 (phospholipase C, gamma 1): Y1253 EGsFEARyQQPFEDF (in vitro, human kinase); Y783 EGRNPGFyVEANPMP (in vitro, human kinase)
- Prkcd (protein kinase C, delta): Y311 TPETVGIyQGFEKKT (in vitro, human kinase); Y332 IPDNNGTyGKIWEGS (in vitro, human kinase)
- Rasa1 (RAS p21 protein activator 1): Y451 TVDGKEIyNTIRRKT (in vivo and in vitro, human kinase)
